Kynurenine pathway of tryptophan metabolism
Altered Kynurenine Pathway Metabolism in Drug-naive Children and Adolescents with Generalized Anxiety Disorder. Kübranur Ünal, et al. Clin Psychopharmacol Neurosci. 2026 May 31;24(2). PMC13122166, F1

The kynurenine pathway of tryptophan metabolism.IDO, indoleamine 2,3-dioxygenase; TDO, tryptophan 2,3-dioxygenase; KAT, kynurenine aminotransferases; KMO, kynurenine 3-monooxygenase
